SynGO synapse annotation of Pclo
Organism: Rattus norvegicus
Type: Gene Ontology causal activity model
Rationale: Fig. 8c shows the ultrastructural localization of Piccolo in the cytomatrix of the active zone by silver-enhanced immunogold labelling. 18/01/2021 Dnyanada: The paper does not comment on the specificity of the anti-SV2 antibody used in the study.. Experimental description: "Preparation of rat dissociated hippocampal neuronalcultures", p. 2

Annotated activities:
1. activity of Pclo [PMID 31959215]
   occurs in: presynaptic active zone cytoplasmic component (part of hippocampal formation) [PMID 31959215]

Gene products: Pclo